(2R)-2-Hydroxy fatty acid
KEGG compound C22228

## Reactions
* (2R)-2-Hydroxy fatty acid + Oxygen <=> Fatty acid + H2O + CO2 (R12585, EC 1.14.18.12)
